Pathway: beta-Adrenergic receptor agonists/antagonists
KEGG reference pathway map07214
Class: Pathway map

Compounds:
DCI (C11772)

Related pathways:
alpha-Adrenergic receptor agonists/antagonists (map07215)
